Equation: L-galactono-1,4-lactone + 4 Fe(III)-[cytochrome c] = L-dehydroascorbate + 4 Fe(II)-[cytochrome c] + 5 H(+)
Left side:
- L-galactono-1,4-lactone: CHEBI:17464; formula C6H10O6, charge 0; SMILES O=C1O[C@H]([C@@H](O)CO)[C@@H](O)[C@@H]1O
- 4 x Fe(III)-[cytochrome c]: GENERIC:14399; reactive part Fe(3+) (CHEBI:29034)
Right side:
- L-dehydroascorbate: CHEBI:58539; formula C6H5O6, charge -1; SMILES O=C1O[C-]([C@@H](O)CO)C(=O)C1=O
- 4 x Fe(II)-[cytochrome c]: GENERIC:10350; reactive part Fe(2+) (CHEBI:29033)
- 5 x H(+) [hydron]: CHEBI:15378; formula H, charge 1; SMILES [H+]
Reaction SMILES (left to right): [H][C@]1([C@@H](O)CO)OC(=O)[C@@H](O)[C@@H]1O.[Fe+3].[Fe+3].[Fe+3].[Fe+3]>>O=C1O[C-]([C@@H](O)CO)C(=O)C1=O.[Fe+2].[Fe+2].[Fe+2].[Fe+2].[H+].[H+].[H+].[H+].[H+]
Status: approved, chemically balanced.

Enzymes curated in Swiss-Prot (4 proteins, 3 organisms):
- Arabidopsis thaliana (Mouse-ear cress): GLDH (Q9SU56; physiological direction left-to-right; experimental; PMID:18190525)
- Brassica oleracea (Wild cabbage): (O47881)
- Oryza sativa subsp. japonica (Rice): GLDH2 (Q2QXY1); GLDH1 (Q2RAP0)

Literature: PMID:13126087, PMID:9374475, PMID:13126085, PMID:7775377

Enzyme classification: EC 1.3.2.3, L-galactonolactone dehydrogenase
Gene Ontology function: GO:0016633 galactonolactone dehydrogenase activity
Cross-references: KEGG R00640; MetaCyc RXN-13183
Comment: Multi-step reaction: RHEA:14757 + RHEA:15849.
Rhea entry RHEA:32367.
